1,4-dihydroxy-2-naphthoate biosynthesis in Shewanella amazonensis (strain ATCC BAA-1098 / SB2B)

Class: Quinol/quinone metabolism

Sub-pathway: 1,4-dihydroxy-2-naphthoate from chorismate
Step 2 of 7: 2-succinyl-5-enolpyruvyl-6-hydroxy-3-cyclohexene-1-carboxylate synthase, gene menD (Sama_3460), UniProt A1SBA6, EC 2.2.1.9
  isochorismate + 2-oxoglutarate + H(+) = 5-enolpyruvoyl-6-hydroxy-2-succinyl-cyclohex-3-ene-1-carboxylate + CO2 [RHEA:25593]
  Cofactors: Mg(2+), Mn(2+), thiamine diphosphate
  Evidence for the pathway: by sequence model
